Iso-C14:0 CoA (cpd15803) in ModelSEED biochemistry

formula C35H59N7O17P3S, charge -3, mass 974.0

Formed in:
- ATP + CoA + H+ + fa1 <=> PPi + AMP + Iso-C14:0 CoA (rxn10404, EC 6.2.1.3)
Consumed in:
- 0.1 Palmitoyl-CoA + 0.03 strcoa + 0.03 Myristoyl-CoA + 0.01 1ag3p_BS + 0.07 Iso-C17:0 CoA + 0.17 Anteiso-C17:0 CoA + 0.01 Iso-C14:0 CoA + 0.2 Iso-C15:0 CoA + 0.34 Anteiso-C15:0 CoA + 0.05 Iso-C16:0 CoA <=> CoA + 0.01 1,2-diacyl-sn-glycerol 3-phosphate (rxn10403, EC 2.3.1.51)
- Glycerol-3-phosphate + 0.1 Palmitoyl-CoA + 0.03 strcoa + 0.03 Myristoyl-CoA + 0.07 Iso-C17:0 CoA + 0.17 Anteiso-C17:0 CoA + 0.01 Iso-C14:0 CoA + 0.2 Iso-C15:0 CoA + 0.34 Anteiso-C15:0 CoA + 0.05 Iso-C16:0 CoA <=> CoA + 0.84 H+ + 0.01 1ag3p_BS (rxn10410, EC 2.3.1.15)